Organism: Escherichia coli K-12 MG1655
EC: 2.4.2.1, 2.4.2.2

Protein: UPF0345 protein YaiE (yaiE, b0391, UniProt P0C037)